Griseophenone B (cpd20098) in ModelSEED biochemistry

formula C16H14ClO6, charge -1, mass 338.0; SMILES COc1cc(O)c(C(=O)c2c(C)cc(O)cc2OC)c([O-])c1Cl; InChIKey DSJPUSRRLBBBAS-UHFFFAOYSA-M

KEGG C18837; MetaCyc CPD-17789

Formed in:
- O2 + Cl- + FADH2 + Griseophenone C => 2 H2O + FAD + Griseophenone B (rxn46601)
Consumed in:
- NADPH + O2 + 2 H+ + Griseophenone B => 2 H2O + NADP + desmethyl-dehydro-griseofulvin (rxn46614)